Hypusine–polyamine pathway in human neuroblastoma
Polyamine synthesis as a target of MYC oncogenes. André S. Bachmann, et al. J Biol Chem. 2018 Nov 30;293(48):18757-18769. PMC6290138, F2

Hypusine–polyamine pathway in human neuroblastoma. Shown is a graphical overview of the genes involved in eIF5A hypusination and polyamine metabolism with their protein activities and metabolites. Spermidine is the sole substrate and is mandatory for the synthesis of hypusine in eIF5A. Also shown are the action sites of the inhibitors used in neuroblastoma (NB) studies. References for additional inhibitor studies in neuroblastoma not named in the main text are as follows: DENSPM () and PG11047 (). Genes are highlighted in green or red according to their prognostic value in Zhang-498, the largest publicly available RNA-Seq dataset for human neuroblastoma (). Green or red indicates that high mRNA expression is significantly prognostic for poor or good patient survival in Kaplan-Meier analysis, respectively. In addition, gene mRNA expression was analyzed for correlation with MYCN gene amplification and MYCN mRNA expression using the R2 website (http://r2.amc.nl). (Please note that the JBC is not responsible for the long-term archiving and maintenance of this site or any other third party hosted site.) With the exception of DOHH and MAT1B, all other pathway genes that are prognostic for neuroblastoma also appear to be regulated by MYCN in this tumor. For more details on the analysis see Refs. , , . Data from Zhang-498 are available at the Gene Expression Omnibus database under accession number GSE62564. Reproduced with permission from Ref. . This research was originally published in Biochemical Journal. C. R. Schultz, D. Geerts, M. Mooney, R. El-Khawaja, J. Koster, and A. S. Bachmann. Synergistic drug combination GC7/DFMO suppresses hypusine/spermidine-dependent eIF5A activation and induces apoptotic cell death in neuroblastoma. Biochem. J.2018; 475, 531–545. © Portland Press Ltd.

Text mining of the figure suggests these Homo sapiens genes: MYCN, MAT1A, PAOX, SAT1, SRM, DHPS, SMS, SMOX, DOHH
